# Allocryptopine
KEGG compound C02134

Properties:
* Formula: C21H23NO5
* Exact mass: 369.1576
* Mol weight: 369.41

Reactions:
* (S)-cis-N-Methylcanadine + [Reduced NADPH---hemoprotein reductase] + Oxygen <=> Allocryptopine + [Oxidized NADPH---hemoprotein reductase] + H2O (R03842, EC 1.14.14.97)

Pathways:
* Isoquinoline alkaloid biosynthesis (map00950)
* Biosynthesis of secondary metabolites (map01110)

Classification:
* Phytochemical compounds > Alkaloids > Alkaloids derived from tyrosine > Isoquinoline alkaloids

Cross-references:
* CAS: 24240-04-8 485-91-6
* PubChem: 5213
* KNApSAcK: C00001799
* NIKKAJI: J12.568G
